BioModels MODEL1911070001: Roy2019 - A vivid cytokines interaction model on psoriasis with the effect of impulse biologic therapy

Publication: PMID 30980871
Annotated as: NCIT:C3346, NCIT:C15544

This is a mathematical model describing keratinocyte proliferation dynamics as influenced by immune cells and cytokines within the context of psoriasis. The model also investigates the perfect dosing interval for therapeutic dosages of TNF-alpha inhibitors for the treatment of psoriasis.
Publication: A vivid cytokines interaction model on psoriasis with the effect of impulse biologic (TNF-α inhibitor) therapy. | Roy AK, Al Basir F, Roy PK | Journal of theoretical biology , 8/ 2019 , Volume 474 , pages: 63-77 , PubMed ID: 30980871 | Centre for Mathematical Biology and Ecology, Department of Mathematics, Jadavpur University, Kolkata 700032, India. | Psoriasis is a chronic skin condition that produces plaques of condensed, scaling skin due to excessively rapid proliferation of keratinocytes. During the disease progression, keratinocyte proliferation is influenced by many immune cells and cytokines. This article deals with a five dimensional deterministic model, which has been derived using quasi-steady-state approximation for describing the dynamics of psoriasis in various cytokines environment. Equilibrium analysis of the system shows that either the system converges to a stable steady state or exhibits a periodic oscillation depending upon system parameters. Finally, introducing a one dimensional impulsive system, we have determined the perfect dose and perfect dosing interval for biologic (TNF-α inhibitor) therapy to control the hyper-proliferation of keratinocytes. We have studied the effect of TNF-α inhibitor by considering both perfect and imperfect dosing during the inductive phase. The maximum possible number of drug holidays and the minimal number of doses that must subsequently be taken while avoiding drug resistance have been calculated for imperfect dosing. Since, psoriasis is non-curable but treatable disease, so the aim is to investigate the minimum dose with highest efficacy and proper dosing interval of TNF-α inhibitor for a psoriatic patient. Through numerical simulations, we have given a detailed prediction about the maximum drug holidays, tolerable for a patient, without loss of previous drug effects. Our theoretical predictions and numerical outcomes may be useful in guiding the design of future clinical trials.

Compartments: compartment (size 1)

Species
- T: initial 11
- D: initial 19
- T_1: initial 50
- T_2: initial 19
- K: initial 160
- T_beta: initial 1
- I_gamma: initial 1
- T_alpha: initial 1
- I_10: initial 1
- I_2: initial 1

Reactions
1. T_Cell_Accumulation: (nothing) => T
   rate = compartment * Constant_flux__irreversible(a_T)
2. DC_Accumulation: (nothing) => D
   rate = compartment * Constant_flux__irreversible(a_D)
3. Keratinocytes_Growth: (nothing) => K
   rate = compartment * Constant_flux__irreversible(a_K)
4. T_Cell_Interaction_DC: T => (nothing)
   modifier: D (raises the rate)
   rate = compartment * Function_for_T_Cell_Interaction_DC(delta_1, T, D)
5. T_Cell_Suppression_IL-10: T => (nothing)
   modifier: I_10 (raises the rate)
   rate = compartment * Function_for_T_Cell_Suppression_IL_10(beta_1, I_10, T)
6. T_Cell_Suppression_TGFB: T => (nothing)
   modifier: T_beta (raises the rate)
   rate = compartment * Function_for_T_Cell_Suppression_TGFB(beta_2, T_beta, T)
7. T_Cell_Death: T => (nothing)
   rate = compartment * mu_1 * T
8. DC_Interaction_T_Cells: D => (nothing)
   modifier: T (raises the rate)
   rate = compartment * Function_for_DC_Interaction_T_Cells(delta_2, T, D)
9. DC_Suppression_IL-10: D => (nothing)
   modifier: I_10 (raises the rate)
   rate = compartment * Function_for_DC_Suppression_IL_10(beta_3, I_10, D)
10. DC_Death: D => (nothing)
   rate = compartment * mu_2 * D
11. Th1_Differentiation: (nothing) => T_1
   modifiers: T (raises the rate), D (raises the rate)
   rate = compartment * Function_for_Th1_Differentiation(eta_1, T, D)
12. Th1_Accumulation_IL-2: (nothing) => T_1
   modifier: I_2 (raises the rate)
   rate = compartment * Function_for_Th1_Accumulation_IL_2(alpha_1, I_2, T_1)
13. Th1_Accumulation_IFNG: (nothing) => T_1
   modifier: I_gamma (raises the rate)
   rate = compartment * Function_for_Th1_Accumulation_IFNG(alpha_2, I_gamma, T_1)
14. Th1_Suppression_IL-10: T_1 => (nothing)
   modifier: I_10 (raises the rate)
   rate = compartment * Function_for_Th1_Suppression_IL_10(beta_4, I_10, T_1)
15. Th1_Decay: T_1 => (nothing)
   rate = compartment * mu_3 * T_1
16. Th2_Differentiation: (nothing) => T_2
   modifiers: T (raises the rate), D (raises the rate)
   rate = compartment * Function_for_Th2_Differentiation(eta_2, T, D)
17. Th2_Accumulation_IL-2: (nothing) => T_2
   modifier: I_2 (raises the rate)
   rate = compartment * Function_for_Th2_Accumulation_IL_2(alpha_3, I_2, T_2)
18. Th2_Suppression_TGFB: T_2 => (nothing)
   modifier: T_beta (raises the rate)
   rate = compartment * Function_for_Th2_Suppression_TGFB(beta_5, T_beta, T_2)
19. Th2_Accumulation_IL-10: (nothing) => T_2
   modifier: I_10 (raises the rate)
   rate = compartment * Function_for_Th2_Accumulation_IL_10(alpha_4, T_2, I_10)
20. Th2_Decay: T_2 => (nothing)
   rate = compartment * mu_4 * T_2
21. K_Upregulation_TGFB: (nothing) => K
   modifier: T_beta (raises the rate)
   rate = compartment * Function_for_K_Upregulation_TGFB(alpha_5, T_beta, K)
22. K_Upregulation_IFNG: (nothing) => K
   modifier: I_gamma (raises the rate)
   rate = compartment * Function_for_K_Upregulation_IFNG(alpha_6, I_gamma, K)
23. K_Upregulation_TNFA: (nothing) => K
   modifier: T_alpha (raises the rate)
   rate = compartment * Function_for_K_Upregulation_TNFA(alpha_7, T_alpha, K)
24. K_Suppression_IL-10: K => (nothing)
   modifier: I_10 (raises the rate)
   rate = compartment * Function_for_K_Suppression_IL_10(beta_6, I_10, K)
25. K_Removal: K => (nothing)
   rate = compartment * mu_5 * K
26. TGFB_Production_Th1: (nothing) => T_beta
   modifier: T_1 (raises the rate)
   rate = compartment * Function_for_TGFB_Production_Th1(k_1, T_1)
27. TGFB_Production_Th2: (nothing) => T_beta
   modifier: T_2 (raises the rate)
   rate = compartment * Function_for_TGFB_Production_Th2(k_2, T_2)
28. TGFB_Decay: T_beta => (nothing)
   rate = compartment * lambda_1 * T_beta
29. IFNG_Release_Th1: (nothing) => I_gamma
   modifier: T_1 (raises the rate)
   rate = compartment * Function_for_IFNG_Release_Th1(m_1, T_1)
30. IFNG_Decay: I_gamma => (nothing)
   rate = compartment * lambda_2 * I_gamma
31. TNFA_Production_Th1: (nothing) => T_alpha
   modifier: T_1 (raises the rate)
   rate = compartment * Function_for_TNFA_Production_Th1(d_1, T_1)
32. TNFA_Production_DC: (nothing) => T_alpha
   modifier: D (raises the rate)
   rate = compartment * Function_for_TNFA_Production_DC(d_2, D)
33. TNFA_Decay: T_alpha => (nothing)
   rate = compartment * lambda_3 * T_alpha
34. IL-10_Secretion_K: (nothing) => I_10
   modifier: K (raises the rate)
   rate = compartment * Function_for_IL_10_Secretion(p_1, K)
35. IL-10_Secretion_Th1: (nothing) => I_10
   modifier: T_1 (raises the rate)
   rate = compartment * Function_for_IL_10_Secretion(p_2, T_1)
36. IL-10_Secretion_Th2: (nothing) => I_10
   modifier: T_2 (raises the rate)
   rate = compartment * Function_for_IL_10_Secretion(p_3, T_2)
37. IL-10_Secretion_T_Cell: (nothing) => I_10
   modifier: T (raises the rate)
   rate = compartment * Function_for_IL_10_Secretion(p_4, T)
38. IL-10_Decay: I_10 => (nothing)
   rate = compartment * lambda_4 * I_10
39. IL-2_Secretion_Th1: (nothing) => I_2
   modifier: T_1 (raises the rate)
   rate = compartment * Function_for_IL_10_Secretion(q_1, T_1)
40. IL-2_Secretion_Th2: (nothing) => I_2
   modifier: T_2 (raises the rate)
   rate = compartment * Function_for_IL_10_Secretion(q_2, T_2)
41. IL-2_Decay: I_2 => (nothing)
   rate = compartment * lambda_5 * I_2

Functions
- Constant_flux__irreversible(v) = v
- Function_for_T_Cell_Interaction_DC(delta_1, T, D) = delta_1 * T * D
- Function_for_T_Cell_Suppression_IL_10(beta_1, I_10, T) = beta_1 * I_10 * T
- Function_for_TGFB_Production_Th1(k_1, T_1) = k_1 * T_1
- Function_for_TNFA_Production_DC(d_2, D) = d_2 * D
- Function_for_DC_Interaction_T_Cells(delta_2, T, D) = delta_2 * T * D
- Function_for_T_Cell_Suppression_TGFB(beta_2, T_beta, T) = beta_2 * T_beta * T
- Function_for_Th1_Differentiation(eta_1, T, D) = eta_1 * T * D
- Function_for_Th1_Accumulation_IFNG(alpha_2, I_gamma, T_1) = alpha_2 * I_gamma * T_1
- Function_for_K_Upregulation_IFNG(alpha_6, I_gamma, K) = alpha_6 * I_gamma * K
- Function_for_Th2_Differentiation(eta_2, T, D) = eta_2 * T * D
- Function_for_Th1_Accumulation_IL_2(alpha_1, I_2, T_1) = alpha_1 * I_2 * T_1
- Function_for_DC_Suppression_IL_10(beta_2, I_10, D) = beta_2 * I_10 * D
- Function_for_Th2_Accumulation_IL_2(alpha_3, I_2, T_2) = alpha_3 * I_2 * T_2
- Function_for_Th2_Accumulation_IL_10(alpha_4, T_2, I_10) = alpha_4 * T_2 * I_10
- Function_for_K_Suppression_IL_10(beta_6, I_10, K) = beta_6 * I_10 * K
- Function_for_IL_10_Secretion(p, M) = p * M
- Function_for_K_Upregulation_TNFA(alpha_7, T_alpha, K) = alpha_7 * T_alpha * K
- Function_for_K_Upregulation_TGFB(alpha_5, T_beta, K) = alpha_5 * T_beta * K
- Function_for_IFNG_Release_Th1(m_1, T_1) = m_1 * T_1
- Function_for_TGFB_Production_Th2(k_2, T_2) = k_2 * T_2
- Function_for_Th1_Suppression_IL_10(beta_4, I_10, T_1) = beta_4 * I_10 * T_1
- Function_for_Th2_Suppression_TGFB(beta_5, T_beta, T_2) = beta_5 * T_beta * T_2
- Function_for_TNFA_Production_Th1(d_1, T_1) = d_1 * T_1

Parameters
a_T = 15; delta_1 = 0.025; beta_1 = 0.003; beta_2 = 0.003; mu_1 = 0.06; a_D = 10; alpha_5 = 0.02; alpha_7 = 0.01; mu_5 = 0.2; beta_5 = 0.01; alpha_4 = 0.1; mu_4 = 0.3
a_K = 20; k_2 = 2; m_1 = 1; d_1 = 1; lambda_3 = 1; p_2 = 0.8; p_4 = 1; q_1 = 1; lambda_5 = 1; alpha_1 = 0.006; alpha_2 = 0.006; beta_4 = 0.002
mu_3 = 0.025; eta_2 = 0.002; alpha_3 = 0.006; alpha_6 = 0.003; beta_6 = 0.003; delta_2 = 0.1; beta_3 = 1.5; mu_2 = 0.06; eta_1 = 0.002; k_1 = 0.002; lambda_1 = 1; lambda_2 = 1
d_2 = 1; p_1 = 0.8; p_3 = 0.8; lambda_4 = 1.15; q_2 = 1